Compound: D-Fructose
KEGG compound C05003
Also called: D-arabino-Hex-2-ulopyranose

## Properties
Formula: C6H12O6
Exact mass: 180.0634
Mol weight: 180.16

## Comment
D-Fructose (furanose)
D-Fructose (open-chain)

## Cross-references
PubChem: 7489
ChEBI: 28614 37719
PDB-CCD: BDF[PDBj]
J-GLOBAL: J748.263I
